Pathway figure: A plausible model for the EIN2–EIN3–NAC TFs regulatory cascade in the control of leaf senescence
Paper: Gene regulatory cascade of senescence-associated NAC transcription factors activated by ETHYLENE-INSENSITIVE2-mediated leaf senescence signalling in Arabidopsis . Hyo Jung Kim, et al. J Exp Bot. 2014 Jul;65(14):4023-4036. PMC4106440, F8

Caption: A plausible model for the EIN2–EIN3–NAC TFs regulatory cascade in the control of leaf senescence. EIN2-mediated senescence signalling, triggered by various senescence-inducing factors including age, hormones, and environmental stresses, activates EIN3. EIN3 directly induces the expression of two key positive regulators of leaf senescence, ORE1 and AtNAP. Simultaneously, EIN3 directly suppresses the expression of miR164 (), which negatively regulates ORE1 at the post-transcriptional level. ORE1 and AtNAP activate the expression of common as well as distinct downstream NAC TF genes. In addition, EIN2-mediated senescence signal is transduced to four NAC TFs (ANAC019, ANAC047, ANAC055, and ORS1) via an EIN3-independent pathway.
